CDK2 (cyclin dependent kinase 2)
Homo sapiens, CollecTRI2

Regulator class: candidate transcription cofactor
Content: signed links from curated resources and from text mining of abstracts (ExTRI2); counts in brackets are statements of an increase or a decrease

Activated targets (78):
- CDKN2D (cyclin dependent kinase inhibitor 2D): ExTRI2; PMID 21765927
- PROX1 (prospero homeobox 1): ExTRI2; PMID 30135192
- CDK6 (cyclin dependent kinase 6): ExTRI2; PMID 29044141
- IRS1 (insulin receptor substrate 1): ExTRI2; PMID 19706513
- PLK1 (polo like kinase 1): ExTRI2 (2 up, 0 down); PMID 24407240, 16582612, 33402344
- MYBL2 (MYB proto-oncogene like 2): ExTRI2 (12 up, 0 down); PMID 9840932, 9094315, 14625684, 10593981, 11423988, 10095772, 10645009, 11781832 and 2 more
- STIL (STIL centriolar assembly protein): ExTRI2; PMID 29445034, 32681070
- XIAP (X-linked inhibitor of apoptosis): ExTRI2 (2 up, 0 down); PMID 25360622, 16007142
- POLA1 (DNA polymerase alpha 1, catalytic subunit): ExTRI2 (3 up, 0 down); PMID 11352649, 9395244
- CCNE2 (cyclin E2): ExTRI2 (2 up, 0 down); PMID 30150405, 19564413
- PGR (progesterone receptor): ExTRI2 (6 up, 1 down); PMID 15572662, 21550420, 9171245, 17207508, 15601848
- ACOD1 (aconitate decarboxylase 1): ExTRI2; PMID 36001682
- BBC3 (BCL2 binding component 3): ExTRI2; PMID 35441158
- CCNB1 (cyclin B1): ExTRI2 (2 up, 0 down); PMID 9218875, 9137822
- FOS (Fos proto-oncogene, AP-1 transcription factor subunit): ExTRI2; PMID 26028036
- DNM1L (dynamin 1L): ExTRI2; PMID 33152171
- CDC45 (cell division cycle 45): ExTRI2; PMID 10692433
- CASP3 (caspase 3): ExTRI2 (3 up, 1 down); PMID 11896606, 31423199, 15998135, 30772267
- RAD18 (RAD18 E3 ubiquitin protein ligase): ExTRI2 (3 up, 0 down); PMID 28835467, 30798132
- CCNE1 (cyclin E1): ExTRI2 (2 up, 1 down); PMID 15703208, 32123579, 23787781, 24671051
- IL2RA (interleukin 2 receptor subunit alpha): ExTRI2 (2 up, 0 down); PMID 11274205
- DNMT1 (DNA methyltransferase 1): ExTRI2; PMID 35181784
- G6PC1 (glucose-6-phosphatase catalytic subunit 1): ExTRI2; PMID 31313989
- MCL1 (MCL1 apoptosis regulator, BCL2 family member): ExTRI2 (4 up, 0 down); PMID 18156799, 29377076
- CDC25C (cell division cycle 25C): ExTRI2 (4 up, 0 down); PMID 14767478, 20530684, 16264274, 19771247, 15020839, 16191191
- TYMS (thymidylate synthetase): ExTRI2; PMID 17923872
- CDK9 (cyclin dependent kinase 9): ExTRI2; PMID 23140174
- UBTF (upstream binding transcription factor): ExTRI2; PMID 11698641
- HINFP (histone H4 transcription factor): ExTRI2 (3 up, 0 down); PMID 19590016, 17826007
- CHEK1 (checkpoint kinase 1): ExTRI2 (3 up, 0 down); PMID 15705874, 25485510, 18983824
- AICDA (activation induced cytidine deaminase): ExTRI2; PMID 25795757
- CDC25B (cell division cycle 25B): ExTRI2; PMID 18758239
- CDKN1C (cyclin dependent kinase inhibitor 1C): ExTRI2; PMID 22506047
- FOXO1 (forkhead box O1): ExTRI2 (3 up, 2 down); PMID 32075913, 17457058, 37397090, 31223614
- ROCK2 (Rho associated coiled-coil containing protein kinase 2): ExTRI2; PMID 17015463, 21242972
- KCNIP3 (potassium voltage-gated channel interacting protein 3): ExTRI2; PMID 35361964
- CDT1 (chromatin licensing and DNA replication factor 1): ExTRI2; PMID 15004027, 18776921, 15855168
- CDC25A (cell division cycle 25A): ExTRI2 (4 up, 4 down); PMID 11154267, 12801928, 34156324, 22506047, 7523110, 11161855, 18321631, 17671423
- TAT (tyrosine aminotransferase): ExTRI2; PMID 30375919
- PARP1 (poly(ADP-ribose) polymerase 1): ExTRI2 (3 up, 0 down); PMID 23095674, 22948662, 16455663
- MYC (MYC proto-oncogene, bHLH transcription factor): ExTRI2 (8 up, 3 down); PMID 18206647, 15707957, 36608116, 33054513, 11940659, 23390492, 33356836, 8621409 and 3 more
- TLR4 (toll like receptor 4): ExTRI2; PMID 30801519
- CDC6 (cell division cycle 6): ExTRI2 (6 up, 0 down); PMID 23479742, 22523071, 16262700, 10339564, 14965268, 18776921, 16258286, 19647517 and 2 more
- USP37 (ubiquitin specific peptidase 37): ExTRI2 (2 up, 0 down); PMID 21596315, 37955924
- AURKB (aurora kinase B): ExTRI2; PMID 18758239
- PDK1 (pyruvate dehydrogenase kinase 1): ExTRI2; PMID 26876672
- AKR1C2 (aldo-keto reductase family 1 member C2): ExTRI2 (3 up, 0 down); PMID 15816479
- PTGS2 (prostaglandin-endoperoxide synthase 2): ExTRI2 (7 up, 0 down); PMID 16452236, 22179411
- MDM2 (MDM2 proto-oncogene): ExTRI2; PMID 29328425, 15735705
- HBEGF (heparin binding EGF like growth factor): ExTRI2; PMID 19706513
- BCL2 (BCL2 apoptosis regulator): ExTRI2; PMID 31423199, 10075979
- AKT1 (AKT serine/threonine kinase 1): ExTRI2 (5 up, 0 down); PMID 26876672, 24795023, 28878342, 24933731, 24670654, 28701787
- SKP2 (S-phase kinase associated protein 2): ExTRI2 (4 up, 0 down); PMID 34002296, 18196971, 18239684
- CDK1 (cyclin dependent kinase 1): ExTRI2 (13 up, 3 down); PMID 16759374, 29328425, 12857729, 14767478, 15317660, 25616574, 36235266, 19771247 and 11 more
- CD38 (CD38 molecule): ExTRI2; PMID 32283065
- CDKN2A (cyclin dependent kinase inhibitor 2A): ExTRI2 (2 up, 1 down); PMID 19966300, 9468463, 20818171, 20010815, 32521925
- MAPK14 (mitogen-activated protein kinase 14): ExTRI2; PMID 30801519
- CCND1 (cyclin D1): ExTRI2 (4 up, 1 down); PMID 31832188, 9099745, 27452523, 9664690, 19652536, 9199341
- BCL2L11 (BCL2 like 11): ExTRI2 (8 up, 0 down); PMID 30361442, 32075913, 36311033, 37397090, 18345036, 16760655
- E2F1 (E2F transcription factor 1): ExTRI2 (4 up, 0 down); PMID 17459956, 36235266, 15381253, 36327092, 18400869, 22506047, 12649181, 7969176
- HSPB8 (heat shock protein family B (small) member 8): ExTRI2; PMID 24606123
- CCNA2 (cyclin A2): ExTRI2 (19 up, 1 down); PMID 31832188, 25616574, 8940252, 8972221, 23787781, 8248208, 10022912, 29665367 and 11 more
- ALDH1A1 (aldehyde dehydrogenase 1 family member A1): ExTRI2; PMID 24671051
- SOX2 (SRY-box transcription factor 2): ExTRI2; PMID 25477962, 30135192
- CDK7 (cyclin dependent kinase 7): ExTRI2; PMID 16477001
- TOP2A (DNA topoisomerase II alpha): ExTRI2; PMID 10778981
- RB1 (RB transcriptional corepressor 1): ExTRI2 (2 up, 1 down); PMID 8846921, 8986790, 16262700, 9468463, 18692063, 21900881, 26008974, 26202950 and 1 more
- TP73 (tumor protein p73): ExTRI2; PMID 22506047
- EREG (epiregulin): ExTRI2 (2 up, 0 down); PMID 10428798
- SFTPA1 (surfactant protein A1): ExTRI2; PMID 10488087
- ATR (ATR checkpoint kinase): ExTRI2 (2 up, 0 down); PMID 22084169
- POMC (proopiomelanocortin): ExTRI2; PMID 25942479
- ANKRD17 (ankyrin repeat domain 17): ExTRI2; PMID 19150984
- NPM1 (nucleophosmin 1): ExTRI2 (3 up, 0 down); PMID 11051553, 21242972, 12696185, 12214246, 11278991, 20697357, 14965268, 26202950 and 2 more
- MAP3K11 (mitogen-activated protein kinase kinase kinase 11): ExTRI2; PMID 35843311
- STC1 (stanniocalcin 1): ExTRI2; PMID 19706513
- NPAT (nuclear protein, coactivator of histone transcription): ExTRI2 (2 up, 0 down); PMID 12724424, 16861913, 26429916, 14612403, 12473189, 10995386, 14724580, 14965268 and 2 more
- PCNA (proliferating cell nuclear antigen): ExTRI2 (3 up, 1 down); PMID 11359910, 9552359, 11230113, 23323521

Repressed targets (59):
- APC (APC regulator of Wnt signaling pathway): ExTRI2; PMID 27368103, 19703905
- BARD1 (BRCA1 associated RING domain 1): ExTRI2 (0 up, 3 down); PMID 15665273
- BAX (BCL2 associated X, apoptosis regulator): ExTRI2 (2 up, 2 down); PMID 10075979, 27452523, 17252195, 31423199
- BRCA1 (BRCA1 DNA repair associated): ExTRI2 (0 up, 3 down); PMID 15665273
- CCN2 (cellular communication network factor 2): ExTRI2; PMID 36596387
- CCND3 (cyclin D3): ExTRI2; PMID 9811471
- CCP110 (centriolar coiled-coil protein 110): ExTRI2 (2 up, 3 down); PMID 29559545, 32675848, 25808870, 26304236
- CDC20 (cell division cycle 20): ExTRI2 (0 up, 3 down); PMID 26960431
- CDH1 (cadherin 1): ExTRI2 (2 up, 1 down); PMID 25485510, 27368103
- CDK4 (cyclin dependent kinase 4): ExTRI2 (4 up, 4 down); PMID 31832188, 11230113, 18086919, 18191580, 9811471, 18599613, 23462184
- CDKN1A (cyclin dependent kinase inhibitor 1A): ExTRI2 (8 up, 23 down); PMID 19966300, 23494890, 21319273, 11706002, 9716179, 9671313, 15964852, 22761777 and 25 more
- CDKN1B (cyclin dependent kinase inhibitor 1B): ExTRI2 (6 up, 17 down); PMID 22120635, 9488039, 12904306, 23077062, 9671313, 9209392, 9535716, 16338380 and 16 more
- CDKN2B (cyclin dependent kinase inhibitor 2B): ExTRI2 (0 up, 3 down); PMID 19448431, 33054513, 17013388
- CDKN2C (cyclin dependent kinase inhibitor 2C): ExTRI2; PMID 33054513
- CDX2 (caudal type homeobox 2): ExTRI2; PMID 15741163
- CEBPA (CCAAT enhancer binding protein alpha): ExTRI2 (0 up, 8 down); PMID 31692040, 34002296
- CEBPB (CCAAT enhancer binding protein beta): ExTRI2; PMID 22369944
- CIZ1 (CDKN1A interacting zinc finger protein 1): ExTRI2; PMID 25736292
- CKM (creatine kinase, M-type): ExTRI2 (0 up, 2 down); PMID 8995365
- CYP2B6 (cytochrome P450 family 2 subfamily B member 6): ExTRI2 (0 up, 3 down); PMID 19797611
- CYP3A4 (cytochrome P450 family 3 subfamily A member 4): ExTRI2 (0 up, 7 down); PMID 18784074, 20538721, 23264496, 19797611
- DCTN6 (dynactin subunit 6): ExTRI2 (4 up, 8 down); PMID 22120635, 21319273, 12504567, 23168795, 10712384, 9345026, 15240818, 20197382 and 6 more
- EHMT1 (euchromatic histone lysine methyltransferase 1): ExTRI2; PMID 31350280
- ELF4 (E74 like ETS transcription factor 4): ExTRI2; PMID 11504716
- ESR1 (estrogen receptor 1): ExTRI2 (2 up, 6 down); PMID 9294175, 10428798, 32368395, 12173048, 23390529, 31704972
- FN1 (fibronectin 1): ExTRI2; PMID 36596387
- GRK2 (G protein-coupled receptor kinase 2): ExTRI2; PMID 20080565
- HAS2 (hyaluronan synthase 2): ExTRI2; PMID 26987798
- HFM1 (helicase for meiosis 1): ExTRI2 (1 up, 1 down); PMID 31659257, 12714602
- IL10 (interleukin 10): ExTRI2; PMID 30801519
- IL1B (interleukin 1 beta): ExTRI2; PMID 30801519
- IL23A (interleukin 23 subunit alpha): ExTRI2 (0 up, 3 down); PMID 35634959
- IL6 (interleukin 6): ExTRI2 (1 up, 1 down); PMID 30801519, 20730378
- INS (insulin): ExTRI2; PMID 22242153
- KISS1 (KiSS-1 metastasis suppressor): ExTRI2 (1 up, 1 down); PMID 34026327
- MAP2 (microtubule associated protein 2): ExTRI2 (0 up, 2 down); PMID 10777547
- MIR597 (microRNA 597): ExTRI2; PMID 32373965
- MYOD1 (myogenic differentiation 1): ExTRI2 (0 up, 2 down); PMID 10942602, 11361092, 10764802, 10523650, 10082583
- NCOR2 (nuclear receptor corepressor 2): ExTRI2; PMID 18838553
- NR1I2 (nuclear receptor subfamily 1 group I member 2): ExTRI2 (0 up, 2 down); PMID 23264496
- PCK1 (phosphoenolpyruvate carboxykinase 1): ExTRI2; PMID 28911860
- PODN (podocan): ExTRI2; PMID 27608612
- POLDIP2 (DNA polymerase delta interacting protein 2): ExTRI2 (0 up, 2 down); PMID 36596387
- PPARGC1A (PPARG coactivator 1 alpha): ExTRI2; PMID 31313989
- PPIG (peptidylprolyl isomerase G): ExTRI2; PMID 19505191
- RAG2 (recombination activating 2): ExTRI2; PMID 17608810, 10626899
- RBL1 (RB transcriptional corepressor like 1): ExTRI2; PMID 9854178, 17495531
- RBL2 (RB transcriptional corepressor like 2): ExTRI2; PMID 7784051, 18056467
- RIF1 (replication timing regulatory factor 1): ExTRI2; PMID 29203878
- RN7SK (RNA component of 7SK nuclear ribonucleoprotein): ExTRI2; PMID 23140174
- RRM2 (ribonucleotide reductase regulatory subunit M2): ExTRI2; PMID 31649026
- SIRT5 (sirtuin 5): ExTRI2 (0 up, 2 down); PMID 29896817
- SMAD3 (SMAD family member 3): ExTRI2 (0 up, 3 down); PMID 15241418, 19448431, 21150326, 21239878
- STAT3 (signal transducer and activator of transcription 3): ExTRI2 (1 up, 2 down); PMID 12789269, 10337562
- TFCP2 (transcription factor CP2): ExTRI2; PMID 19237534
- TGFB1 (transforming growth factor beta 1): ExTRI2; PMID 19201832
- TNF (tumor necrosis factor): ExTRI2 (2 up, 1 down); PMID 33414171, 30801519
- TP53 (tumor protein p53): ExTRI2 (2 up, 4 down); PMID 7624134, 10075979, 34289085, 24242917, 16760655, 27733185, 23390492, 27130196
- UGT1A1 (UDP glucuronosyltransferase family 1 member A1): ExTRI2 (0 up, 5 down); PMID 22829544, 19797611

Targets with no sign in the literature, given a positive sign by the database's default rules (87):
- RRM1 (ribonucleotide reductase catalytic subunit M1): ExTRI2; PMID 32712628
- EEF2 (eukaryotic translation elongation factor 2): ExTRI2; PMID 23184662
- BMI1 (BMI1 proto-oncogene, polycomb ring finger): ExTRI2; PMID 19966300
- PMS1 (PMS1 homolog 1, mismatch repair system component): ExTRI2; PMID 36952545
- TARDBP (TAR DNA binding protein): ExTRI2; PMID 25410660
- PARP10 (poly(ADP-ribose) polymerase family member 10): ExTRI2; PMID 16455663
- AR (androgen receptor): ExTRI2; PMID 29157894
- KLF10 (KLF transcription factor 10): ExTRI2; PMID 25728284
- HDAC1 (histone deacetylase 1): ExTRI2; PMID 11080812
- MIR571 (microRNA 571): ExTRI2; PMID 31431461
- MCM2 (minichromosome maintenance complex component 2): ExTRI2; PMID 16446360
- STMN1 (stathmin 1): ExTRI2; PMID 8125092
- CEACAM1 (CEA cell adhesion molecule 1): ExTRI2; PMID 21262353
- FOXP3 (forkhead box P3): ExTRI2; PMID 23853094
- CCNA1 (cyclin A1): ExTRI2; PMID 21540187
- TOPBP1 (DNA topoisomerase II binding protein 1): ExTRI2; PMID 31964753
- CTNNB1 (catenin beta 1): ExTRI2; PMID 21262353, 14985333
- ING5 (inhibitor of growth family member 5): ExTRI2; PMID 25860957
- CEP76 (centrosomal protein 76): ExTRI2; PMID 27065328
- WEE1 (WEE1 G2 checkpoint kinase): ExTRI2; PMID 19858290
- LINC00958 (long independently transcribed non-coding RNA 958): ExTRI2; PMID 29570358
- NDEL1 (nudE neurodevelopment protein 1 like 1): ExTRI2; PMID 17850624
- SCAPER (S-phase cyclin A associated protein in the ER): ExTRI2; PMID 18245951
- GATA3 (GATA binding protein 3): ExTRI2; PMID 24820417
- ELK4 (ETS transcription factor ELK4): ExTRI2; PMID 26028036
- KAT7 (lysine acetyltransferase 7): ExTRI2; PMID 23955388
- MCM3 (minichromosome maintenance complex component 3): ExTRI2; PMID 21965652
- NOLC1 (nucleolar and coiled-body phosphoprotein 1): ExTRI2; PMID 9188854
- PROM1 (prominin 1): ExTRI2; PMID 36565970
- DENR (density regulated re-initiation and release factor): ExTRI2; PMID 35115540
- CETN2 (centrin 2): ExTRI2; PMID 23840880
- BRMS1 (BRMS1 transcriptional repressor and anoikis regulator): ExTRI2; PMID 26730572
- CDCA2 (cell division cycle associated 2): ExTRI2; PMID 10402441
- TTK (TTK protein kinase): ExTRI2; PMID 17322913, 17804818, 20861309
- CDKN3 (cyclin dependent kinase inhibitor 3): ExTRI2; PMID 9488039
- CUX1 (cut like homeobox 1): ExTRI2; PMID 16081423
- CCNL2 (cyclin L2): ExTRI2; PMID 9048663
- ARID4A (AT-rich interaction domain 4A): ExTRI2; PMID 21148318
- NRF1 (nuclear respiratory factor 1): ExTRI2; PMID 31350280
- CCNB1IP1 (cyclin B1 interacting protein 1): ExTRI2; PMID 36952545
- TICRR (TOPBP1 interacting checkpoint and replication regulator): ExTRI2; PMID 28739856
- GMNN (geminin DNA replication inhibitor): ExTRI2; PMID 31431461
- CLSPN (claspin): ExTRI2; PMID 25485510
- HELB (DNA helicase B): ExTRI2; PMID 32455610
- CDK5 (cyclin dependent kinase 5): ExTRI2; PMID 20434455
- EZH2 (enhancer of zeste 2 polycomb repressive complex 2 subunit): ExTRI2; PMID 31704972
- CDC7 (cell division cycle 7): ExTRI2; PMID 10846177
- MSH2 (mutS homolog 2): ExTRI2; PMID 36952545
- ROBO1 (roundabout guidance receptor 1): ExTRI2; PMID 33714986
- KDM1A (lysine demethylase 1A): ExTRI2; PMID 32494624
- SF3B1 (splicing factor 3b subunit 1): ExTRI2; PMID 9671462
- RGS2 (regulator of G protein signaling 2): ExTRI2; PMID 16733081
- ATM (ATM serine/threonine kinase): ExTRI2; PMID 11282573
- COIL (coilin): ExTRI2; PMID 10751146
- UBE2A (ubiquitin conjugating enzyme E2 A): ExTRI2; PMID 11953320
- RAD54L (RAD54 like): ExTRI2; PMID 32494624
- PPP1CA (protein phosphatase 1 catalytic subunit alpha): ExTRI2; PMID 10506210
- DLG1 (discs large MAGUK scaffold protein 1): ExTRI2; PMID 19066288
- TRIM32 (tripartite motif containing 32): ExTRI2; PMID 37734566
- ATRIP (ATR interacting protein): ExTRI2; PMID 17638878
- PMEL (premelanosome protein): ExTRI2; PMID 15357840
- MMP1 (matrix metallopeptidase 1): ExTRI2; PMID 21670150
- ID3 (inhibitor of DNA binding 3): ExTRI2; PMID 9372912
- NBN (nibrin): ExTRI2; PMID 22927831
- POLI (DNA polymerase iota): ExTRI2; PMID 27734913
- NANOG (Nanog homeobox): ExTRI2; PMID 25477962
- ASCL1 (achaete-scute family bHLH transcription factor 1): ExTRI2; PMID 33547076
- DOT1L (DOT1 like histone lysine methyltransferase): ExTRI2; PMID 32494624
- HIF1A (hypoxia inducible factor 1 subunit alpha): ExTRI2; PMID 27699603
- TPI1 (triosephosphate isomerase 1): ExTRI2; PMID 20149834
- MIR200C (microRNA 200c): ExTRI2; PMID 31222825
- PSMD14 (proteasome 26S subunit, non-ATPase 14): ExTRI2; PMID 29328425
- POLM (DNA polymerase mu): ExTRI2; PMID 23933132
- PTHLH (parathyroid hormone like hormone): ExTRI2; PMID 10373465
- CENPA (centromere protein A): ExTRI2; PMID 28760857
- PMS2 (PMS1 homolog 2, mismatch repair system component): ExTRI2; PMID 36952545
- PCYT1A (phosphate cytidylyltransferase 1A, choline): ExTRI2; PMID 15247247
- JUN (Jun proto-oncogene, AP-1 transcription factor subunit): ExTRI2; PMID 36311033
- SFPQ (splicing factor proline and glutamine rich): ExTRI2; PMID 23627734
- POU5F1 (POU class 5 homeobox 1): ExTRI2; PMID 25477962
- TSPO (translocator protein): ExTRI2; PMID 29328425
- GNAI1 (G protein subunit alpha i1): ExTRI2; PMID 9882337
- SAMHD1 (SAM and HD domain containing deoxynucleoside triphosphate triphosphohydrolase 1): ExTRI2; PMID 27588835, 32986788
- LMNA (lamin A/C): ExTRI2; PMID 17495531
- MCM7 (minichromosome maintenance complex component 7): ExTRI2; PMID 23720738
- UHRF1 (ubiquitin like with PHD and ring finger domains 1): ExTRI2; PMID 22072796
- CROCC (ciliary rootlet coiled-coil, rootletin): ExTRI2; PMID 22610972
